Reaction: Coenzyme F420-0 + FMN <=> Dehydro coenzyme F420-0 + Reduced FMN
KEGG reaction R12720

[Equation]
Coenzyme F420-0 + FMN <=> Dehydro coenzyme F420-0 + Reduced FMN

[Compounds]
* FMN (C00061, C17H21N4O9P)
* Reduced FMN (C01847, C17H23N4O9P)
* Coenzyme F420-0 (C19153, C19H22N3O12P)
* Dehydro coenzyme F420-0 (C22277, C19H20N3O12P)

[Pathways]
* Methane metabolism (map00680)
* Metabolic pathways (map01100)
* Microbial metabolism in diverse environments (map01120)

[Enzymes]
* dehydro coenzyme F420 reductase (EC 1.3.8.17)

[Orthologs]
* dehydro coenzyme F420 reductase / coenzyme F420-0:L-glutamate ligase / coenzyme F420-1:gamma-L-glutamate ligase (fbiB, K24998)
